Correlation network analysis between the 62 differential metabolites involved in the 10 significantly altered metabolic pathways in the PA groups (as shown in Table 2) and the 15 differentially enriched gut bacterial genera (as shown in Figure 3B)
Characteristic alterations of gut microbiota and metabolites in patients with perianal abscess: a multi-omics analysis. Huangfu Ma, et al. Front Microbiol. 2025;16(NA). PMC12312607, F7

Correlation network analysis between the 62 differential metabolites involved in the 10 significantly altered metabolic pathways in the PA groups (as shown in Table 2) and the 15 differentially enriched gut bacterial genera (as shown in Figure 3B). Differential metabolites (depicted as orange circles) and differentially enriched gut bacterial genera (represented as blue triangles) are visualized as nodes. The size of each node represents its degree, reflecting the number of connections to other nodes within the network. The lines connecting these nodes represent statistically significant Spearman correlation coefficients (with p < 0.05 and |coefficient| > 0.7). Specifically, red links signify positive interactions between nodes, whereas blue links denote negative interactions
